Category: Endothelial cells
Organism: Homo sapiens
Source: UniProt tissue, tissue

Members (112):
1. AAMP, ACKR3, ACVR1, ADGRA2, AGER, AGGF1, AKAP12, ANG, ANPEP, APELA, APMAP, APOBR, ARHGAP24, BCAS3, BMAL2, BMX, C2CD4A, C2CD4B, C3AR1, CAV2, CCN3, CD109, CD68, CD93, CDH5, CFH, CLCN5, CLK1, CLK2, CLK3, CLK4, COL12A1, CXCL10, CXCR3, DDR1, ECE1, ECSCR, EPAS1, ESAM, F2RL1, FBXW7-AS1, FGD5, FILIP1L, FLNB, FLT4, FMNL3, FNDC1, GALP, GATA2, GATA3
2. GLUL, HPSE, IL10RA, IL13RA1, IL36A, IL36G, IL36RN, ITGB1BP1, LGALS9, LRAT, LTC4S, MAF, MAPK13, MAPKBP1, MCAM, MICA, MINAR1, MPEG1, MRC2, MXRA8, MYOF, NOB1, NOSIP, NOX4, OCLN, OLR1, PALD1, PDCL3, PLA2G3, PTX4, RAB13, RARRES2, RASL11A, RDH11, RHOJ, ROBO4, RSPO3, RTN4, S1PR1, SCARF1, SCARF2, SCUBE1, SERPINE1, SMAD2, SPTSSB, STAB1, TCHP, TDH, TEK, TFPI
3. TJP1, TKTL1, TM4SF1, TMIGD2, TNFSF15, TNFSF18, TOP1, TRPC4, TTLL12, VASH1, WDR19, ZNF580